MNXR148539: Peptide-L-aspartate,2-oxoglutarate:oxygen oxidoreductase (3-hydroxylating)

Reaction: 2-oxoglutarate + O2 + Protein aspartate = CO2 + succinate + Peptide 3-hydroxy-L-aspartate
Mass and charge balanced.
Compounds:
- 2-oxoglutarate (MNXM1368744; chebi:16810), C5H4O5, charge -2, SMILES O=C([O-])CCC(=O)C(=O)[O-]
- O2 (MNXM735438; chebi:15379), O2, charge 0, SMILES O=O
- Protein aspartate (MNXM740266; chebi:8562), C5H6N2O4*2, charge 0, SMILES [*]NC(=O)[C@H](CC(=O)O)NC([*])=O
- CO2 (MNXM13; chebi:16526), CO2, charge 0, SMILES O=C=O
- succinate (MNXM25; chebi:30031), C4H4O4, charge -2, SMILES O=C([O-])CCC(=O)[O-]
- Peptide 3-hydroxy-L-aspartate (MNXM728919; keggC:C03957), C5H6N2O5*2, charge 0, SMILES [*]NC(=O)[C@@H](NC([*])=O)C(O)C(=O)O
EC numbers: 1.14.11.16 (peptide-aspartate beta-dioxygenase)

The same reaction in each source database:
- ModelSEED rxn06576 (Peptide-L-aspartate,2-oxoglutarate:oxygen oxidoreductase (3-hydroxylating); (3-hydroxylating); Peptide-L-aspartate,2-oxoglutarate:oxygen oxidoreductase; R04073): O2 + 2-Oxoglutarate + Peptide L-aspartate = CO2 + Succinate + Peptide 3-hydroxy-L-aspartate
